Chlamydia trachomatis induced PI3K/Akt survival pathways in neutrophils
Chlamydia trachomatis subverts neutrophil cell death pathways through RIP3 and Mcl-1 manipulation. Rebecca Koch, et al. mBio. 2025 Nov;16(11). PMC12607863, F9

Schematic illustration of C.t.-induced survival pathways in neutrophils. Chlamydia activates the PI3K/Akt signaling pathway, leading to caspase-3/7 inhibition, NF-κB activation, Mcl-1 stabilization, and RIP3 activation. Caspase-3/7 inhibition suppresses apoptosis, Mcl-1 stabilization counteracts RIP3-mediated necroptosis, collectively promoting neutrophil and Chlamydia survival. NF-κB signaling further supports infection by enhancing neutrophil longevity, potentially through interference with RIP3 signaling. Although RIP3 is typically associated with necroptosis, its infection-induced expression in neutrophils paradoxically contributes to Mcl-1 stabilization rather than cell death, suggesting a novel pro-survival feedback loop during C. trachomatis infection

Candidate Homo sapiens genes, from OCR of the figure and alias matching: PIK3CA, PIK3CB, PIK3CD, PIK3CG, PIK3R3, PIK3R4, PIK3R5, PIK3R6, PIK3R1, PIK3R2, AKT1, AKT2, AKT3, CASP1, CASP2, CASP4, CASP5, CASP6, CASP8, CASP9, CASP10, CASP12, CASP14, CASP3, CASP7, NFKB1, MCL1, RIPK3, MPRIP
